# 4-deoxy-4-sulfo-D-erythrose isomerase
EC 5.3.1.37
Class: Isomerases > Intramolecular oxidoreductases > Interconverting aldoses and ketoses, and related compounds
Systematic name: 4-deoxy-4-sulfo-D-erythrose ketose-aldose isomerase
Also called: sqwI (gene name)

Reaction
4-deoxy-4-sulfo-D-erythrose = 4-deoxy-4-sulfo-D-erythrulose

Reactions in KEGG
4-Deoxy-4-sulfo-D-erythrose <=> 4-Deoxy-4-sulfo-D-erythrulose (R13008)

Substrates
4-deoxy-4-sulfo-D-erythrose

Products
4-deoxy-4-sulfo-D-erythrulose

Comment
The enzyme, characterized from the bacterium Clostridium sp. MSTE9, is involved in a D-sulfoquinovose degradation pathway.

Orthologs
4-deoxy-4-sulfo-D-erythrose isomerase (sqwI, K28646)

History
EC 5.3.1.37 created 2022

References
Liu J et al. Mechanistically diverse pathways for sulfoquinovose degradation in bacteria. ACS Catal 11:14740-14750 (2021)
